MNXR108265: chlorite:acceptor oxidoreductase

Reaction: Reduced acceptor (MNXM1102419) + chloric acid (MNXM1108149) = chlorous acid (MNXM1108023) + Acceptor (MNXM8975) + H2O (WATER)
Not balanced or not checked.
Compounds:
- Reduced acceptor (MNXM1102419; keggC:C00030)
- chloric acid (MNXM1108149; chebi:17322), HClO3, charge 0, SMILES [H]O[Cl+2]([O-])[O-]
- chlorous acid (MNXM1108023; chebi:29219), HClO2, charge 0, SMILES [H]O[Cl+][O-]
- Acceptor (MNXM8975; keggC:C00028)
- H2O (WATER; mnx:WATER), H2O, charge 0, SMILES [H]O[H]
EC numbers: 1.97.1.1 (chlorate reductase)

The same reaction in each source database:
- KEGG R03575 (chlorite:acceptor oxidoreductase): Chloric acid + Reduced acceptor <=> Chlorous acid + Acceptor + H2O
